Organism: Arabidopsis thaliana
Source: miRTarBase

Repressed targets (9):
- GRF9: Northern blot, qRT-PCR (Functional MTI (Weak)), PMID 19453503; qRT-PCR (Functional MTI (Weak)), PMID 21036927
- GRF7: Northern blot, qRT-PCR (Functional MTI (Weak)), PMID 19453503
- GRF4, growth-regulating factor 4: Northern blot, qRT-PCR (Functional MTI (Weak)), PMID 19453503
- GRF1: Northern blot, qRT-PCR (Functional MTI (Weak)), PMID 19453503
- GRF2: Northern blot, qRT-PCR (Functional MTI (Weak)), PMID 19453503
- GRF3: Northern blot, qRT-PCR (Functional MTI (Weak)), PMID 19453503
- GRF5: Northern blot, qRT-PCR (Functional MTI (Weak)), PMID 19453503
- GRF6: Northern blot, qRT-PCR (Functional MTI (Weak)), PMID 19453503; qRT-PCR (Functional MTI (Weak)), PMID 21036927
- GRF8: Northern blot, qRT-PCR (Functional MTI (Weak)), PMID 19453503

microRNA: ath-miR396a-5p
